Recon3D: Thiamine metabolism
Organism: Homo sapiens
6 reactions and 2 genes.

reaction | equation | compartment | EC | gene rule | PMID
Thiamin pyrophosphatase, mitochondrial | H2O + Thiamine diphosphate → H+ + Phosphate + Thiamin monophosphate | mitochondria | 3.6.1.-, 3.6.1.15 | - | -
Thiamine-triphosphatase | H2O + Thiamin triphosphate → H+ + Phosphate + Thiamine diphosphate | cytosol | 3.6.1.28 | THTPA | -
Thiamin pyrophosphatase | H2O + Thiamine diphosphate → H+ + Phosphate + Thiamin monophosphate | cytosol | 3.6.1.-, 3.6.1.15 | - | -
Thiamin phosphatase | H2O + Thiamin monophosphate → Phosphate + Thiamin | cytosol | 3.1.3.2 | - | -
Thiamine diphosphokinase | ATP + Thiamin → AMP + H+ + Thiamine diphosphate | cytosol | 2.7.6.2 | TPK1 | -
Thiamine diphosphate kinase | ATP + Thiamine diphosphate → ADP + Thiamin triphosphate | cytosol | 2.7.6.2, 2.7.4.15 | - | -